SynGO synapse annotation of Pabpc1
Organism: Mus musculus
Type: Gene Ontology causal activity model
Rationale: The supplemental table S1 contains 1264 proteins identified in the PSD preparation (Synaptic junctional protein preparation). The poly (A) - binding protein is among these identified proteins, it is an ubiquitiously expressed protein that binds to poly(A) tails of mRNA. PABP interaction partners like PAIP2A are involved in the control of synaptic plasticity (Khoutorsky et al., 2013, PMID 23622065). 17/11/2017 Pim - Listed as "Poly(A)-binding protein 1 (PABP 1)" in Table.S1. Experimental description: Briefly adult mouse brains (2-16 months, 20 animals, 10 g wet weight) were homogenized ... p. 915
Gene products: Pabpc1

Annotated activities:
1. activity of Pabpc1 [PMID 16452087]
   occurs in: synapse (part of brain) [PMID 16452087]